Ortholog: membrane protein, antimicrobial resistance system
KEGG ortholog K24951
Symbol: yknW

## Functional classification
- KEGG Orthology (KO) > Brite Hierarchies > Protein families: signaling and cellular processes > Transporters
- Transporters > Other transporters > Others

## Genes in model organisms
- Bacillus subtilis subsp. subtilis 168: yknW

## Cross-references
- TC: 9.B.29.2

## References
- Yamada Y et al. YknWXYZ is an unusual four-component transporter with a role in protection against sporulation-delaying-protein-induced killing of Bacillus subtilis. J Bacteriol 194:4386-94 (2012) PMID:22707703
